Text mining of the figure suggests these Homo sapiens genes: MC1R, GSK3B, CTNNB1, MITF, DCT, TYRP1

Caption: The major targets of amino acids, peptides, and their analogs for the control of skin pigmentation. Microphthalmia-associated transcription factor (MITF) plays a primary role in inducing gene expression of melanogenic enzymes, such as tyrosinase (TYR), tyrosinase-related protein 1 (TYRP1), and dopachrome tautomerase (DCT) in response to various internal and external stimuli. In addition to the α-melanocyte stimulating hormone (MSH)/ melanocortin 1 receptor (MC1R) /adenyl cyclase (AC)/ cyclic adenosine monophosphate (cAMP)/protein kinase A (PKA)/cAMP-responsive element-binding protein (CREB) pathway, the stem cell factor (SCF)/receptor tyrosine kinase protein, c-Kit/mitogen-activated protein kinases (MAPK) pathway, and WNT/frizzled/glycogen synthase kinase (GSK) 3β/β-catenin pathway can activate MITF. Other signaling pathways, such as phospholipase C (PLC)/diacylglycerol (DAG)/protein kinase C (PKC) β cascade, and nitric oxide (NO)/cGMP/protein kinase G (PKG) cascade are also involved in the activation of MITF. Melanosome biogenesis occurs through morphologically distinct stages 1, −2, −3, and −4. Melanogenic enzymes matured through post-translational modifications in endoplasmic reticulum and metal-loading in Golgi apparatus are sorted and transported to stage 2 melanosomes. Melanin is synthesized thereafter and the mature stage 4 melanosomes with accumulated melanin are transferred through dendrites to keratinocytes.
Paper: Up- or Downregulation of Melanin Synthesis Using Amino Acids, Peptides, and Their Analogs. Yong Chool Boo. Biomedicines. 2020 Sep;8(9):322. PMC7555855, F1
Pathway figure: Major targets of amino acids, peptides, and their analogs for the control of skin pigmentation
